Tyramine
Organism: Mus musculus

Receptors in cell-cell communication lists:
- Taar1 (Trace amine-associated receptor 1): listed by MEBOCOST; metabolite receptor